Pathway figure: RIG-I-like receptor (RLR) activation by various RNAs during DNA virus infection
Paper: Know Thyself: RIG-I-Like Receptor Sensing of DNA Virus Infection. Yang Zhao, et al. J Virol. 2019 Dec 1;93(23):e01085-19. PMC6854496, F1
Candidate Homo sapiens genes, from OCR of the figure and alias matching: NOP14, MAVS, RNA5SP141, DUSP11, TBK1, TST, MRPL18, IRF3, IRF7

Caption: Schematic of RIG-I-like receptor (RLR) activation by various RNAs during DNA virus infection. Both viral and host RNAs are recognized by RLRs and are capable of activating downstream signaling through interactions with MAVS. Activation of MAVS via the RLRs results in the production of type I IFNs and proinflammatory cytokines. Solid lines indicate direct effects or pathway connections. Dashed lines indicate indirect signaling events and are omitted here because of space. Red lines indicate inhibitory effects. DUSP11, dual specificity phosphatase 11; EBER, Epstein-Barr virus-encoded small RNA; EBV, Epstein-Barr virus; HSV-1, herpes simplex virus type 1; IAV, influenza A virus; IKKε, IκB kinase-ε; IFN, interferon; IRF, IFN regulatory factor; KSHV, Kaposi’s sarcoma-associated herpesvirus; MAVS, mitochondrial antiviral signaling protein; MDA5, melanoma differentiation-associated protein 5; MRPL18, mitochondrial ribosomal protein L18; NF-κB, nuclear factor-κB; NOP14, nucleolar protein 14; P, phosphate; RIG-I, retinoic acid-inducible gene-I; RNA5SP141, 5S ribosomal pseudogene 141 RNA; RNAPIII, RNA polymerase III; TBK-1, TANK-binding kinase 1; TST, thiosulfate sulfurtransferase; VA, viral associated RNA of adenovirus; vtRNA, vault RNA; VZV, varicella-zoster virus.
